Organism: Xanthomonas campestris pv. campestris (strain B100)

Sub-pathway: glycine from L-threonine
Step 1 of 2: L-threonine 3-dehydrogenase, gene tdh (xcc-b100_3408), UniProt B0RU31, EC 1.1.1.103
  L-threonine + NAD(+) = (2S)-2-amino-3-oxobutanoate + NADH + H(+) [RHEA:13161]
  Cofactors: Zn(2+)
  Location: Cytoplasm
  Function: Catalyzes the NAD(+)-dependent oxidation of L-threonine to 2-amino-3-ketobutyrate.
  Evidence for the pathway: by sequence model

Pathway: L-threonine degradation via oxydo-reductase pathway (amino-acid degradation) in Xanthomonas campestris pv. campestris (strain B100).
